N(6)-(1-iminoethyl)lysine
Mus musculus, Comparative Toxicogenomics Database, MeSH C090663

Effects on cell and tissue processes:
- N(6)-(1-iminoethyl)lysine analog inhibits the reaction [[amyloid beta-protein (25-35) results in increased import into cell] which results in increased uptake of Ethidium], in Cerebral Cortex, Astrocytes, Cells, Cultured (PMID 27757991)
- N(6)-(1-iminoethyl)lysine analog inhibits the reaction [[amyloid beta-protein (25-35) results in increased wide pore channel activity] which results in increased uptake of Ethidium], in Cerebral Cortex, Astrocytes, Cells, Cultured (PMID 27757991)
